Organism: Danio rerio (Zebrafish) (Brachydanio rerio)

Member: Cytidine monophosphate-N-acetylneuraminic acid hydroxylase, gene cmah, UniProt Q6GML1, EC 1.14.18.2
  CMP-N-acetyl-beta-neuraminate + 2 Fe(II)-[cytochrome b5] + O2 + 2 H(+) = CMP-N-glycoloyl-beta-neuraminate + 2 Fe(III)-[cytochrome b5] + H2O [RHEA:16145]
  Cofactors: [2Fe-2S] cluster
  Location: Cytoplasm
  Function: Sialic acids are components of carbohydrate chains of glycoconjugates and are involved in cell-cell recognition and cell-pathogen interactions. Catalyzes the conversion of CMP-N-acetylneuraminic acid (CMP-Neu5Ac) into its hydroxylated derivative CMP-N-glycolylneuraminic acid (CMP-Neu5Gc), a sialic acid abundantly expressed at the surface of many cells.
Member: N-acylneuraminate cytidylyltransferase A, gene cmasa, UniProt Q0E671, EC 2.7.7.43
  an N-acylneuraminate + CTP => a CMP-N-acyl-beta-neuraminate + diphosphate [RHEA:11344] PMID:22351762
  N-acetylneuraminate + CTP => CMP-N-acetyl-beta-neuraminate + diphosphate [RHEA:80843] PMID:22351762
  Location: Nucleus
  Evidence for the pathway: experimental (PMID:22351762)
Member: N-acylneuraminate cytidylyltransferase B, gene cmasb, UniProt H9BFW7, EC 2.7.7.43
  an N-acylneuraminate + CTP => a CMP-N-acyl-beta-neuraminate + diphosphate [RHEA:11344] PMID:22351762
  N-acetylneuraminate + CTP => CMP-N-acetyl-beta-neuraminate + diphosphate [RHEA:80843] PMID:22351762
  Location: Cytoplasm
  Evidence for the pathway: experimental (PMID:22351762)

Pathway: N-acetylneuraminate metabolism (amino-sugar metabolism) in Danio rerio (Zebrafish) (Brachydanio rerio).
